Relations of Homo sapiens TMEM134 in Comparative Toxicogenomics Database, through Pathway Commons
This database curates links between chemicals and genes. Its gene-to-gene pairs are inferred by rule, often only because both genes are linked to the same chemical, so the cited papers may not show a direct effect.

TMEM134 has its expression controlled by PPARA [PMID 19710929].
TMEM134 is affected by 17beta-estradiol [PMID 23019147, 32622090]; FR900359 [PMID 37730182]; acrylamide [PMID 32763439]; benzo[a]pyrene [PMID 27901495]; butan-1-ol [PMID 29432896]; cyclosporin A [PMID 25562108]; diethylstilbestrol [PMID 36621641]; dimethyl sulfoxide [PMID 24834073]; hydrogen peroxide [PMID 21179406]; lead(0) [PMID 28903495]; pirinixic acid [PMID 19710929]; sunitinib [PMID 31533062]; temozolomide [PMID 31758290]; valproic acid [PMID 23179753, 25979313].